MNXR205168: reaction in the MetaNetX namespace

Reaction: 1-O-hexadecyl-sn-glycero-3-phosphate (MNXM116015) + NADP(+) (MNXM5) = 1-(1Z-Hexadecenyl)-Glycero-3-Phosphate (MNXM1560542) + H(+) (MNXM1) + NADPH (MNXM738702)
Mass and charge balanced.
Compounds:
- 1-O-hexadecyl-sn-glycero-3-phosphate (MNXM116015; chebi:77580), C19H39O6P, charge -2, SMILES CCCCCCCCCCCCCCCCOC[C@@H](O)COP(=O)([O-])[O-]
- NADP(+) (MNXM5; chebi:58349), C21H25N7O17P3, charge -3, SMILES NC(=O)C1=CC=C[N+]([C@@H]2O[C@H](COP(=O)([O-])OP(=O)([O-])OC[C@H]3O[C@@H](N4C=NC5=C4N=CN=C5N)[C@H](OP(=O)([O-])[O-])[C@@H]3O)[C@@H](O)[C@H]2O)=C1
- 1-(1Z-Hexadecenyl)-Glycero-3-Phosphate (MNXM1560542; vmhM:M02017), C19H37O6P, charge -2, SMILES CCCCCCCCCCCCCCC=COC[C@H](O)COP(=O)([O-])[O-]
- H(+) (MNXM1; mnx:PROTON), H, charge 1, SMILES [H+]
- NADPH (MNXM738702; chebi:57783), C21H26N7O17P3, charge -4, SMILES NC(=O)C1=CN([C@@H]2O[C@H](COP(=O)([O-])OP(=O)([O-])OC[C@H]3O[C@@H](N4C=NC5=C4N=CN=C5N)[C@H](OP(=O)([O-])[O-])[C@@H]3O)[C@@H](O)[C@H]2O)C=CC1

The same reaction in each source database:
- VMH HMR_0708: h + Nicotinamide adenine dinucleotide phosphate - reduced + 1-(1Z-Hexadecenyl)-Glycero-3-Phosphate => Nicotinamide adenine dinucleotide phosphate + 1-Hexadecyl-Glycero-3-Phosphate
